Organism: Homo sapiens
Source: PhosphoSitePlus regulatory sites

Modified sites with a known effect (2):
- T263 phosphorylation: SEPVSAAtTQTLEGD | domain 7tm_1 | function: receptor internalization, induced; molecular association, regulation | protein binding: ARR3 (induced); ARRB2 (induced) | PMID 35427647
- T264 phosphorylation: EPVSAATtQTLEGDS | domain 7tm_1 | function: receptor internalization, induced; molecular association, regulation | protein binding: ARR3 (induced); ARRB2 (induced) | PMID 35427647

Protein: GPR84 (G protein-coupled receptor 84)
Protein type: GPCR, family 1; Membrane protein, integral; Membrane protein, multi-pass; Motility/polarity/chemotaxis; Receptor, GPCR
UniProt: Q9NQS5
